Category: HERV class-II K(HML-2) gag
Organism: Homo sapiens
Source: UniProt family, subfamily

Members (11):
113, ERVK-10, ERVK-19, ERVK-21, ERVK-24, ERVK-5, ERVK-6, ERVK-7, ERVK-8, ERVK-9, HERVK